# Cad (carbamoyl-phosphate synthetase 2, aspartate transcarbamylase, and dihydroorotase)

Organism: Mus musculus
Source: PhosphoSitePlus regulatory sites

Modified sites with a known effect (2):
- S1406 phosphorylation: GAGGRRLsSFVTKGY | domain MGS | process: carcinogenesis, induced; cell motility, induced; cell growth, induced; apoptosis, inhibited | PMID 36122209
- S1859 phosphorylation: PPRIHRAsDPGLPAE | process: carcinogenesis, induced; cell motility, induced; cell growth, induced; apoptosis, inhibited | PMID 36122209

Protein type: Amino Acid Metabolism - alanine, aspartate and glutamate; EC 2.1.3.2; EC 3.5.2.3; EC 6.3.5.5; Hydrolase; KINASE; Ligase; Nucleotide Metabolism - pyrimidine; Transferase
UniProt: B2RQC6
